TRA (Homo sapiens): relations recorded in Comparative Toxicogenomics Database
This database curates links between chemicals and genes. Its gene-to-gene pairs are inferred by rule, often only because both genes are linked to the same chemical, so the cited papers may not show a direct effect.

TRA is affected by 17alpha-ethynylestradiol [PMID 18936297, 20170705]; CGP 52608 [PMID 28238834]; aflatoxin B1 [PMID 27153756]; benzene [PMID 16188091, 20036648]; copper(II) sulfate [PMID 19549813]; propanal [PMID 26079696]; simvastatin [PMID 18192897]; valproic acid [PMID 29154799].
TRA is in a complex with RORA.